Caption: Substrate specificities and regulatory properties of AMPpase, R15P isomerase, and Rubisco in T. kodakarensis.
Paper: Enzymatic Characterization of AMP Phosphorylase and Ribose-1,5-Bisphosphate Isomerase Functioning in an Archaeal AMP Metabolic Pathway. Riku Aono, et al. J Bacteriol. 2012 Dec;194(24):6847-6855. PMC3510611, F5
Pathway figure: Substrate specificities and regulatory properties of AMPpase, R15P isomerase, and Rubisco in T
